Relations of Homo sapiens ITK in INOH, through Pathway Commons
The pairs below are inferred automatically from reactions and complexes. Any citations are for those, not for the pair itself. Where INOH names a whole class, such as kinases, every member is listed, tested or not.

ITK changes the state of AKT1 [PMID 13678960, 15996891, 16303314]; AKT2 [PMID 13678960, 15996891, 16303314]; AKT3 [PMID 13678960, 15996891, 16303314].
ITK controls phosphorylation of AKT1 [PMID 15996891, 16303314]; AKT2 [PMID 15996891, 16303314]; AKT3 [PMID 15996891, 16303314]; PLCG1 [PMID 8657103, 9233604, 9647226, 10586033, 11048639, 11752630 and 93 more]; PLCG2 [PMID 11752630, 15184383].